Induction, Somatic muscle paralysis leads to Increased, Neuronal synaptic inhibition
Key event relationship 3089, AOP-Wiki
Upstream event: Induction, Somatic muscle paralysis
Downstream event: Increased, Neuronal synaptic inhibition

Part of:
- Neuron defect induced early behavioral change (AOP 471)